Pathway figure: Neurotransmitters: The critical modulators regulating gut-brain axis
Paper: Neurotransmitters: The critical modulators regulating gut-brain axis. Rahul Mittal, et al. J Cell Physiol. ;232(9):2359-2372. PMC5772764, F1

Caption: Synthesis pathway for serotonin (5-hydroxytryptamine, 5-HT) is depicted here with enzymes responsible for each step as well as known inhibitors of these enzymes. Serotonin will then bind to one of seven 5-HT receptors (5-HT1-7) at the nerve ending. A few known drug inhibitors of specific 5-HT receptors are also portrayed.
